Automatic matches of the figure's words to Homo sapiens gene names (unchecked): EGF, F2, PFKFB3, SRF, APC, CDH1

Caption: Signaling pathways involving PFKFB3. Numerous molecules are associated with PFKFB3 regulation. (1) Progestin, estradiol and hypoxia induce binding of the transcription factors PR, ER and HIF, respectively, to their responsive elements in the PFKFB3 promoter. Inflammatory cytokines and stress stimuli increase PFKFB3 production via the P38/MK2/SRF pathway. Serum and EGF function through the ERK1/2 (extracellular-signal-regulated kinase)/RSK1–4 (ribosomal S6 kinase) pathway, and progestin also regulates glycolysis through this pathway as a secondary mechanism. (2) MiR-206 and miR-26b inhibit PFKFB3 by interacting with 3′UTR of PFKFB3 mRNA. Other negative regulators of PFKFB3, such as ubiquitin ligase APC/C-Cdh1 and SCF, catalyze the degradation of the PFKFB3 protein, which in turn results in decreased glycolysis in cells. (3) PFKFB3 is phosphorylated at Ser461 within the C-terminal region by MK234, AMPK38, PKA and PKC.
Paper: Roles of PFKFB3 in cancer. Linlin Shi, et al. Signal Transduct Target Ther. 2017;2:17044. PMC5701083, Figure 2
Pathway figure: Signaling pathways involving PFKFB3
